Regulon: Zur regulon
Organism: Streptomyces coelicolor A3(2)
Source: RegPrecise 3
Regulator type: Transcription factor
Regulation mode: repressor
Size: 16 genes in 5 operons
Method: comparative genomics reconstruction; positions are relative to the first gene's start codon
Biological process: Zinc homeostasis
Effector: Zinc ion, (Zn2+)
Regulator family: FUR
Regulator locus tag: SCO2508
Regulog: Zur - Streptomycetaceae

Regulated operons:
- znuA-znuC-znuB-zur. Sites: TGTTGACAACGGTTTCCATAT at -39 (score 5); TGTTGAAAATGAGTGTCATGA at -17 (score 4.6). Genes: znuA (SCO2505): Zinc ABC transporter, periplasmic-binding protein ZnuA; znuC (SCO2506): Zinc ABC transporter, ATP-binding protein ZnuC; znuB (SCO2507): Zinc ABC transporter, inner membrane permease protein ZnuB; zur (SCO2508): Zinc homeostasis transcriptional regulator Zur, Fur family.
- rpmF2. Site: ACATGAACATCGTTTTCATGT at -56 (score 5). Genes: rpmF2 (SCO0436): LSU ribosomal protein L32p.
- rpmB2-rpsN2-SC03431. Site: TACTGAAAATGAATTCCATTA at -62 (score 5.9). Genes: rpmB2 (SCO3429): LSU ribosomal protein L28p; rpsN2 (SCO3430): SSU ribosomal protein S14p; SC03431 (SCO3431): possible membrane protein.
- rpmG2-rpmE2-yciC-rpsR2. Site: TAATGGAATTCATTTTCAGTA at -31 (score 5.9). Genes: rpmG2 (SCO3428): LSU ribosomal protein L33p; rpmE2 (SCO3427): LSU ribosomal protein L31p; yciC (SCO3426): Putative metal chaperone, involved in Zn homeostasis, GTPase of COG0523 family; rpsR2 (SCO3425): SSU ribosomal protein S18p.
- znuB2-SCO0474-znuA2-SCO0472. Site: TGTTGAACATGATTTTCATTG at -34 (score 4.9). Genes: znuB2 (SCO0475): Zinc ABC transporter, inner membrane permease protein ZnuB; SCO0474: WD40/YVTN repeat-like-containing domain; znuA2 (SCO0473): Zinc ABC transporter, periplasmic-binding protein ZnuA; SCO0472: WD40/YVTN repeat-like-containing domain.
